Type: protein
Organism: Homo sapiens

Targets:
- [this protein] is a component of CCR4-NOT complex (complex). PMID 19558367
- [this protein] destabilizes KDM5C by ubiquitination. PMID 19346402
- [this protein] destabilizes RBM15 by ubiquitination. PMID 26575292

Regulator: CNOT4
Identifier: O95628
Protein name: CCR4-NOT transcription complex subunit 4